Equation: (3Z)-phytochromobilin + 2 oxidized [2Fe-2S]-[ferredoxin] = biliverdin IXalpha + 2 reduced [2Fe-2S]-[ferredoxin] + 2 H(+)
Left side:
- (3Z)-phytochromobilin [(3Z)-phytochromobilin(2−)]: CHEBI:57439; formula C33H34N4O6, charge -2; SMILES C=CC1=C(C)/C(=C/C2=N/C(=C\c3[nH]c(/C=C4\NC(=O)[C@H](C)\C4=C\C)c(C)c3CCC(=O)[O-])C(CCC(=O)[O-])=C2C)NC1=O
- 2 x oxidized [2Fe-2S]-[ferredoxin]: GENERIC:10000; reactive part [2Fe-2S](2+) (CHEBI:33737)
Right side:
- biliverdin IXalpha [biliverdin(2−)]: CHEBI:57991; formula C33H32N4O6, charge -2; SMILES C=CC1=C(C)/C(=C/C2=N/C(=C\c3[nH]c(/C=C4\NC(=O)C(C)=C4C=C)c(C)c3CCC(=O)[O-])C(CCC(=O)[O-])=C2C)NC1=O
- 2 x reduced [2Fe-2S]-[ferredoxin]: GENERIC:10001; reactive part [2Fe-2S](1+) (CHEBI:33738)
- 2 x H(+) [hydron]: CHEBI:15378; formula H, charge 1; SMILES [H+]
Reaction SMILES (left to right): C=CC1=C(C)/C(=C/C2=N/C(=C\C3=C(CCC(=O)[O-])C(C)=C(/C=C4\NC(=O)[C@H](C)\C4=C\C)N3)C(CCC(=O)[O-])=C2C)NC1=O.S1[Fe+]S[Fe+]1.S1[Fe+]S[Fe+]1>>C=CC1=C(C)/C(=C/C2=N/C(=C\C3=C(CCC(=O)[O-])C(C)=C(/C=C4\NC(=O)C(C)=C4C=C)N3)C(CCC(=O)[O-])=C2C)NC1=O.S1[Fe]S[Fe+]1.S1[Fe]S[Fe+]1.[H+].[H+]
Status: approved, chemically balanced.

Enzymes curated in Swiss-Prot (4 proteins, 4 organisms):
- Arabidopsis thaliana (Mouse-ear cress): HY2 (Q9SR43; physiological direction right-to-left; experimental; PMID:11130713, PMID:11226195)
- Chondromyces apiculatus (strain DSM 436 / NBRC 100084 / Cm a2): CAP_1520 (A0A017TC06; experimental; PMID:37071675)
- Myxococcales bacterium: JNJ46_28850 (P0DYC8; physiological direction right-to-left; experimental; PMID:37071675)
- Methylovulum psychrotolerans: pcyA (A0A2S5CS30; curator inference; PMID:37071675)

Literature: PMID:11283349

Enzyme classification: EC 1.3.7.4, phytochromobilin:ferredoxin oxidoreductase
Gene Ontology function: GO:0050619 phytochromobilin:ferredoxin oxidoreductase activity
Cross-references: MetaCyc 1.3.7.4-RXN; KEGG R03678
Rhea entry RHEA:16377.
